MNXR193766: lipid IVA 3-deoxy-D-manno-octulosonic acid transferase

Reaction: CMP + alpha-Kdo-(2->6)-lipid IVA (P. gingivalis) + 3 H(+) = lipid IVA (P. gingivalis) + CMP-3-deoxy-alpha-D-manno-octulosonic acid
Mass and charge balanced.
Compounds:
- CMP (MNXM1103302; chebi:60377), C9H12N3O8P, charge -2, SMILES NC1=NC(=O)N([C@@H]2O[C@H](COP(=O)([O-])[O-])[C@@H](O)[C@H]2O)C=C1
- alpha-Kdo-(2->6)-lipid IVA (P. gingivalis) (MNXM1132811; metacycM:CPD-24238), C85H155N2O30P2, charge -5, SMILES CCCCCCCCCCCCC[C@@H](O)CC(=O)O[C@H]1[C@H](O)[C@@H](CO[C@@H]2O[C@H](CO[C@]3(C(=O)[O-])C[C@@H](O)[C@@H](O)[C@@H]([C@H](O)CO)O3)[C@@H](OP(=O)([O-])[O-])[C@H](OC(=O)C[C@H](O)CCCCCCCCCC(C)C)[C@H]2NC(=O)C[C@H](O)CCCCCCCCCCCC(C)C)O[C@H](OP(=O)([O-])[O-])[C@@H]1NC(=O)C[C@H](O)CCCCCCCCCCCC(C)C
- H(+) (MNXM1; mnx:PROTON), H, charge 1, SMILES [H+]
- lipid IVA (P. gingivalis) (MNXM1132802; metacycM:CPD-24229), C77H144N2O23P2, charge -4, SMILES CCCCCCCCCCCCC[C@@H](O)CC(=O)O[C@H]1[C@H](O)[C@@H](CO[C@@H]2O[C@H](CO)[C@@H](OP(=O)([O-])[O-])[C@H](OC(=O)C[C@H](O)CCCCCCCCCC(C)C)[C@H]2NC(=O)C[C@H](O)CCCCCCCCCCCC(C)C)O[C@H](OP(=O)([O-])[O-])[C@@H]1NC(=O)C[C@H](O)CCCCCCCCCCCC(C)C
- CMP-3-deoxy-alpha-D-manno-octulosonic acid (MNXM1364524; chebi:18014), C17H26N3O15P, charge 0, SMILES NC1=NC(=O)N([C@@H]2O[C@H](COP(=O)(O)O[C@]3(C(=O)O)C[C@@H](O)[C@@H](O)[C@@H]([C@H](O)CO)O3)[C@@H](O)[C@H]2O)C=C1
EC numbers: 2.4.99.12 (lipid IVA 3-deoxy-D-manno-octulosonic acid transferase)

The same reaction in each source database:
- MetaCyc RXN-22248: CMP-3-deoxy-beta-D-manno-octulosonate + lipid IVA (P. gingivalis) => alpha-Kdo-(2->6)-lipid IVA (P. gingivalis) + CMP + H+
